MNXR101903: N-acetylglucosaminidase, lysosomal

Reaction: N-acetyl-D-glucosamine + N-Acetyl-alpha-D-galactosaminyl-polypeptide = core 6 + H2O
Not balanced or not checked.
Compounds:
- N-acetyl-D-glucosamine (MNXM1105935; chebi:506227), C8H15NO6, charge 0, SMILES CC(=O)N[C@H]1C(O)O[C@H](CO)[C@@H](O)[C@@H]1O
- N-Acetyl-alpha-D-galactosaminyl-polypeptide (MNXM7559; keggC:C04387), C8H14NO6*, charge 0, SMILES [*]O[C@H]1O[C@H](CO)[C@H](O)[C@H](O)[C@H]1NC(C)=O
- core 6 (MNXM7200; metacycM:Core6), C19H30N3O12*3, charge 0, SMILES [*]N[C@H](C([*])=O)C([*])O[C@H]1O[C@H](CO[C@@H]2O[C@H](CO)[C@@H](O)[C@H](O)[C@H]2NC(C)=O)[C@H](O)[C@H](O)[C@H]1NC(C)=O
- H2O (WATER; mnx:WATER), H2O, charge 0, SMILES [H]O[H]

The same reaction in each source database:
- BiGG NAGLCAly (N-acetylglucosaminidase, lysosomal): Tn antigen g + N-Acetyl-D-glucosamine = Core6 g + H2O H2O
